MNXR173219: D-Glucosyl-N-acylsphingosine glucohydrolase

Reaction: alpha-D-glucose (MNXM1105027) + Ceramide (MNXM1105911) = Glucocerebroside (MNXM728861) + H2O (WATER)
Not balanced or not checked.
EC numbers: 3.2.1.45 (glucosylceramidase)

The same reaction in each source database:
- ModelSEED rxn15218 (D-Glucosyl-N-acylsphingosine glucohydrolase; R01498): H2O + Glucocerebroside = Ceramide + alpha-D-Glucose
